Pathway figure: Schematic models of molecular targets affected by ISE to attenuate inflammatory signaling pathways
Paper: Inonotus sanghuang Polyphenols Attenuate Inflammatory Response Via Modulating the Crosstalk Between Macrophages and Adipocytes. Mengdi Zhang, et al. Front Immunol. 2019;10:286. PMC6399398, F9
Automatic matches of the figure's words to Homo sapiens gene names (unchecked): IRF6, TLR4, EPHB2, MAPK1, MAPK3, MAPK11, MAPK12, MAPK13, MAPK14, MAPK8, MAPK9, MAPK10, TNF, CRK, AIMP2, GRAP2, AHSA1, POLDIP2, SOAT1, STAT1, STAT2, STAT3, STAT4, STAT6, STAT5A, STAT5B, CCR2, IL6

Caption: Schematic models of molecular targets affected by ISE to attenuate inflammatory signaling pathways. On the one hand, LPS- and free fatty acid (FFA)-induced inflammatory responses are regulated by both NF-κB and MAPK signaling pathways. In activated macrophages, ISE decreases pro-inflammatory cytokine production via inhibiting the ERK and p38 MAPK pathways, not NF-κB signals. On the other hand, ISE markedly suppresses the phosphorylation of STAT3 to reduce cytokines transcription. Subsequently, the lipolysis of adipocytes is suppressed and proinflammatory M1 macrophages are less recruited via the MCP-1-CCR2 pathway. And the decrease of inflammatory cytokine IL-6 further restrains the IL-6/STAT3 activation and the inflammatory mediator production. In a word, treatment with ISE reduces the levels of these pro-inflammatory mediators, thereby disrupting the crosstalk between macrophages and adipocytes in a coculture. ISE apparently exerted anti-inflammatory ability, possibly diminishing the obesity-induced inflammatory diseases.
